Reaction class: C2b-C2b:*-*:C1c+N2b-C1c+N2b; N2b-N2b:*-*:C2b+O1b-C2b+O1b
KEGG reaction class RC03010 (atom-type changes at the reaction centre, the different atoms and the matched atoms)

[Substrate-product pairs]
(E)-2-Methylpropanal oxime / (Z)-2-Methylpropanal oxime
(E)-2-Methylbutanal oxime / (Z)-2-Methylbutanal oxime

[Reactions]
(E)-2-Methylbutanal oxime <=> (Z)-2-Methylbutanal oxime (R10030)
(E)-2-Methylpropanal oxime <=> (Z)-2-Methylpropanal oxime (R10034)

[Pathways]
Cyanoamino acid metabolism (rn00460)
Metabolic pathways (rn01100)
Biosynthesis of secondary metabolites (rn01110)

[Orthologs]
(E)-2-methylbutanal oxime monooxygenase [EC:1.14.14.41] (K16265)
